MNXR159185: Lignocerate Transport by FATP

Reaction: tetracosanoyl-CoA (MNXM1104012) [side 1] + diphosphate (MNXM11) [side 1] + AMP (MNXM728294) [side 1] = tetracosanoate (MNXM3297) [side 2] + ATP (MNXM3) [side 1] + CoA (MNXM727276) [side 1]
Mass and charge balanced. Transport between compartments.
Compounds:
- tetracosanoyl-CoA (MNXM1104012; chebi:65052), C45H78N7O17P3S, charge -4, SMILES CCCCCCCCCCCCCCCCCCCCCCCC(=O)SCCNC(=O)CCNC(=O)[C@H](O)C(C)(C)COP(=O)([O-])OP(=O)([O-])OC[C@H]1O[C@@H](N2C=NC3=C2N=CN=C3N)[C@H](O)[C@@H]1OP(=O)([O-])[O-]
- diphosphate (MNXM11; chebi:33019), HO7P2, charge -3, SMILES [H]OP(=O)([O-])OP(=O)([O-])[O-]
- AMP (MNXM728294; chebi:456215), C10H12N5O7P, charge -2, SMILES NC1=NC=NC2=C1N=CN2[C@@H]1O[C@H](COP(=O)([O-])[O-])[C@@H](O)[C@H]1O
- tetracosanoate (MNXM3297; chebi:31014), C24H47O2, charge -1, SMILES CCCCCCCCCCCCCCCCCCCCCCCC(=O)[O-]
- ATP (MNXM3; chebi:30616), C10H12N5O13P3, charge -4, SMILES NC1=NC=NC2=C1N=CN2[C@@H]1O[C@H](COP(=O)([O-])OP(=O)([O-])OP(=O)([O-])[O-])[C@@H](O)[C@H]1O
- CoA (MNXM727276; chebi:57287), C21H32N7O16P3S, charge -4, SMILES CC(C)(COP(=O)([O-])OP(=O)([O-])OC[C@H]1O[C@@H](N2C=NC3=C2N=CN=C3N)[C@H](O)[C@@H]1OP(=O)([O-])[O-])[C@@H](O)C(=O)NCCC(=O)NCCS

The same reaction in each source database:
- BiGG LGNCFATPtc (Lignocerate Transport by FATP): AMP C10H12N5O7P [cytosol] + Diphosphate [cytosol] + Tetracosanoyl CoA   n C240CoA  C45H78N7O17P3S [cytosol] = ATP C10H12N5O13P3 [cytosol] + Coenzyme A [cytosol] + Lignoceric acid [extracellular]
- VMH LGNCFATPtc: ATP [cytosol] + Coenzyme A [cytosol] + lignocerate [extracellular] => AMP [cytosol] + Diphosphate [cytosol] + tetracosanoyl-CoA  (n-C24:0CoA) [cytosol]
